Pathway figure: Ferroptosis related signaling pathway affected by EBV, HTLV-I and KSHV viruses
Paper: The critical role of ferroptosis in virus-associated hematologic malignancies and its potential value in antiviral-antitumor therapy. Miao Miao, et al. Virulence. 2025 Apr 29;16(1). PMC12045570, F2
Automatic matches of the figure's words to Homo sapiens gene names (unchecked): SLC7A11, SLC3A2, SLC40A1, TP53, ATF3, FANCD2, CDKN1A, NCOA4, DHODH, GPX4, DPP4, SIRT3, SAT1, POR, LIPT2, ELAVL1, BECN1

Caption: Ferroptosis related signaling pathway affected by EBV, HTLV-I and KSHV viruses. The oval represents key node proteins in the signaling pathway associated with ferroptosis. The square represents the virus or the gene product that the virus encodes. EBV, HTLV-I, and KSHV all inhibit TP53 (P53) signaling, while EBV and KSHV also activate NRF2. Specifically, KSHV’s viral interleukin-6 (vIL-6) enhances the activity of the deacetylase SIRT3, leading to the deacetylation of the serpine mRNA-binding protein 1 (SERBP1). This deacetylation inhibits SERBP1‘s ability to stabilize lipoyltransferase 2 (Lipt2) mRNA, resulting in the degradation of Lipt2 and the suppression of ferroptosis. However, the exact mechanism by which Lipt2 regulates ferroptosis remains unclear. NRF2, nuclear factor erythroid 2-related factor-2; HIF-1/2α, hypoxia-inducible factor alpha-subunit protein 1/2; AMPK, AMP-activated protein kinase; ATF3, activation transcription factor 3; SREBP1, sterol regulatory element-binding protein 1; SCD1, stearoyl-CoA desaturase; BECN1, beclin 1; ELAVL1, ELAV-like RNA binding protein 1; CDKN1A, cyclin-dependent kinase inhibitor 1A
